Biogenesis of cytochrome oxidase

Organism: Plasmodium falciparum 3D7
Source: Malaria Parasite Metabolic Pathways (MPMP)

Proteins in the map:
- apicox16: PF3D7_1345300 (cytochrome c oxidase subunit apicox16, putative, apicox16)
- ApoCox1 (EC 1.9.3.1): mal_mito_2 (COX 1 cytochrome c oxidase subunit I)
- Cg3: PF3D7_0708900 (protein SCO1, putative)
- Cox10 (EC 2.5.1.141): PF3D7_0519300 (protoheme ix farnesyltransferase COX10)
- Cox11 (EC 1.9.3.1): PF3D7_1475300 (COX11 cytochrome c oxidase assembly protein putative)
- Cox14: PF3D7_1339400 (COX14 cytochrome c oxidase subunit apicox14, putative); PF3D7_1422000 (COX14 cytochrome c oxidase assembly protein cox14, putative)
- Cox15: PF3D7_1435000 (cytochrome c oxidase assembly protein cox15)
- Cox17: PF3D7_1025600 (COX17 cytochrome c oxidase copper chaperone, putative)
- Cox18: PF3D7_0523300 (COX18 cytochrome c oxidase subunit apicox18, putative)
- Cox19: PF3D7_1201800 (COX19 cytochrome c oxidase assembly protein, putative)
- Cox2 (EC 1.9.3.1): PF3D7_1361700 (cytochrome c oxidase subunit 2a, putative); PF3D7_1430900 (cytochrome c oxidase subunit 2b, putative)
- Cox23: PF3D7_0708700 (cytochrome c oxidase subunit 4, putative, Cox4)
- COX24: PF3D7_1362000
- COX25: PF3D7_1464000 (YL1 nuclear protein, putative)
- Cox4 (EC 1.9.3.1): PF3D7_0927800 (COX5B cytochrome c oxidase subunit 5B, putative)
- Cox5B (EC 1.9.3.1): PF3D7_0927800 (COX5B cytochrome c oxidase subunit 5B, putative)
- Cox6B (EC 1.9.3.1): PF3D7_0928000 (COX6b cytochrome c oxidase subunit 6B, putative)
- Cu2+-transporting P-ATPase (EC 3.6.3.4): PF3D7_0904900 (copper-transporting ATPase)
- cytochrome c oxidase subunit apicox18, putative: PF3D7_0523300 (COX18 cytochrome c oxidase subunit apicox18, putative)
- Ferredoxin-NADP+ reductase (EC 1.18.1.2): PF3D7_0720400 (ferrodoxin reductase-like protein); PF3D7_1139700 (adrenodoxin reductase, putative)
- Oxa1: PF3D7_0828400 (mitochondrial inner membrane protein OXA1, putative)
- PET117: PF3D7_1458100 (protein PET117, putative)
- Pet191: PF3D7_0825600 (cytochrome c oxidase assembly factor 5, putative)
- Reduced ferredoxin: PF3D7_1214600 (adrenodoxin-type ferredoxin, putative); PF3D7_1318100 (ferredoxin, putative)
- SURF1 domain-containing protein: PF3D7_0531000 (surf1 domain-containing protein, putative)

Category: Physiology > Mitochondrial functions
